# Norelgestromin Drug Metabolism (SMP0130858, PW132526)

Organism: Homo sapiens
Category: Metabolite Pathway / Metabolic

## Summary
Norelgestromin is a drug that is not metabolized by the human body as determined by current research and biotransformer analysis. Norelgestromin passes through the liver and is then excreted from the body mainly through the kidney.

## Proteins
Solute carrier organic anion transporter family member 1B1 (SLCO1B1, Q9Y6L6)

## Compounds and other labels in the diagram
Liver; Norelgestromin

## References
PMID 29126136, PMID 10358072, PMID 10601278, PMID 10644574